MNXR142803: Dolichol-phosphate mannose flippase (liver)

Reaction: Dolichyl phosphate D-mannose, human liver homolog [side 1] = Dolichyl phosphate D-mannose, human liver homolog [side 2]
Mass and charge balanced. Transport between compartments.
Compounds:
- Dolichyl phosphate D-mannose, human liver homolog (MNXM145684; biggM:dolmanp__L)

The same reaction in each source database:
- BiGG DOLMANP_Lter (Dolichol-phosphate mannose flippase (liver)): 0.1 Dolichyl phosphate D-mannose, human liver homolog [endoplasmic reticulum] = 0.1 Dolichyl phosphate D-mannose, human liver homolog [cytosol]
